MNXR154742: Transport of ArgProThr, Extracellular

Reaction: PMF [side 1] + Arginyl-Prolyl-Threonine [side 1] = PMF [side 2] + Arginyl-Prolyl-Threonine [side 2]
Mass and charge balanced. Transport between compartments.
Compounds:
- PMF (MNXM01; mnx:PMF), H, charge 1, SMILES [H+]
- Arginyl-Prolyl-Threonine (MNXM744633; biggM:argprothr), C15H29N6O5, charge 1, SMILES C[C@@H](O)[C@@H](NC(=O)C1CCCN1C(=O)[C@H](N)CCCNC(N)=[NH2+])C(=O)O

The same reaction in each source database:
- BiGG ARGPROTHRt (Transport of ArgProThr, Extracellular): H+ [cytosol] + Arginyl-Prolyl-Threonine [cytosol] = H+ [extracellular] + Arginyl-Prolyl-Threonine [extracellular]
- VMH ARGPROTHRt: h [extracellular] + Arginyl-Prolyl-Threonine [extracellular] => h [cytosol] + Arginyl-Prolyl-Threonine [cytosol]
